# MYOSIN_MYOSIN-LIKE_PROTEINS

Organism: Arabidopsis thaliana
Source: PlantGSEA

Myosin ,Myosin-like proteins

Genes (17):
ATM1, ATM2, MYA1, MYA2, VIIIA, VIIIB, XI-I, XIA, XIB, XIC, XID, XIE, XIF, XIG, XIH, XIJ, XIK

Collection: other
